Altered Signaling Pathways leads to Increased，Cardiac fibrosis
Key event relationship 3400, AOP-Wiki
Upstream event: Altered Signaling Pathways
Downstream event: Increased，Cardiac fibrosis

Part of:
- Increased LMNA gene mutation leading to heart failure (AOP 550)